Abcg2 mouse PMID:25380981
GO-CAM causal activity model. Organism: Mus musculus.

Activities:
1. activity of Abcg2 [mutant phenotype: PMID 25380981]
   is causally upstream of or within xenobiotic transport [mutant phenotype: PMID 25380981]

2. activity of Abcg2 [mutant phenotype: PMID 25380981]
   is causally upstream of or within response to xenobiotic stimulus [mutant phenotype: PMID 25380981]

Gene products: Abcg2